Overall scheme of hypothetical effect of endocannabinoid signaling in human melanocytes
Endocannabinoids Stimulate Human Melanogenesis via Type-1 Cannabinoid Receptor. Mariangela Pucci, et al. J Biol Chem. 2012 May 4;287(19):15466-15478. PMC3346111, F7

Overall scheme of hypothetical effect of endocannabinoid signaling in human melanocytes. A, low doses of AEA (∼1 μm) and other CB1-binding endocannabinoids stimulate melanogenesis through a p38- and p42/44-mediated pathway, which activates CREB and hence tyrosinase expression through the master regulator MITF. However, at higher doses (∼5 μm or above), AEA promotes programmed cell death through a TRPV1-dependent pathway that engages p53. B, stimulation of melanogenesis by endocannabinoids (triangles) via CB1 receptors can be a faster alternative compared with the classical route activated by α-MSH. In fact, the latter pathway requires proopiomelanocortin (POMC) expression and cleavage into an ACTH intermediate, which then matures into the final signaling molecule, α-MSH. Both routes might be triggered in keratinocytes by UV light or other stress factors to stimulate production by melanocytes of the protective agent melanin. β-LPH, β-lipotropic hormone.

Candidate Homo sapiens genes, from OCR of the figure and alias matching: TRPV1, MITF, POMC, MC1R
